MNXR175635: UDP-glucose glucosyltransferase (ambiguous)

Reaction: UDP (MNXM1102128) + Aryl-beta-D-Glucosides (MNXM731291) = UDP-alpha-D-glucose (MNXM1364019) + Aryl-Alcohol (MNXM491612)
Not balanced or not checked.
EC numbers: 2.4.1.35 (phenol beta-glucosyltransferase)

The same reaction in each source database:
- ModelSEED rxn20535 (UDP-glucose glucosyltransferase (ambiguous); PHENOL-BETA-GLUCOSYLTRANSFERASE-RXN.c; UDP glucosyltransferase (ambiguous); UDP-glucose:phenol beta-D-glucosyltransferase; UDPglucosyltransferase (ambiguous); phenol beta-glucosyltransferase; phenol-beta-D-glucosyltransferase; uridine diphosphoglucosyltransferase): Aryl-Alcohol + UDP-GLUCOSE = UDP + Aryl-beta-D-Glucosides
